Reaction: Arg-Pro-Arg-Thr-Asn-Ser-Phe (MNXM167103) + ATP (MNXM3) = Arg-Pro-Arg-Thr-Asn-Ser-phosphate-Phe (MNXM167104) + ADP (MNXM40333)
Not balanced or not checked.
Compounds:
- Arg-Pro-Arg-Thr-Asn-Ser-Phe (MNXM167103; sabiorkM:29306)
- ATP (MNXM3; chebi:30616), C10H12N5O13P3, charge -4, SMILES NC1=NC=NC2=C1N=CN2[C@@H]1O[C@H](COP(=O)([O-])OP(=O)([O-])OP(=O)([O-])[O-])[C@@H](O)[C@H]1O
- Arg-Pro-Arg-Thr-Asn-Ser-phosphate-Phe (MNXM167104; sabiorkM:29305)
- ADP (MNXM40333; chebi:456216), C10H12N5O10P2, charge -3, SMILES NC1=NC=NC2=C1N=CN2[C@@H]1O[C@H](COP(=O)([O-])OP(=O)([O-])[O-])[C@@H](O)[C@H]1O

The same reaction in each source database:
- SABIO-RK: ATP + Arg-Pro-Arg-Thr-Asn-Ser-Phe = ADP + Arg-Pro-Arg-Thr-Asn-Ser-phosphate-Phe

Names: non-specific serine/threonine protein kinase
EC numbers: 2.7.11.1 (non-specific serine/threonine protein kinase)
Source identifiers: SABIO-RK 13746
MetaNetX MNXR132297
